Regulated operon: rtpA-ycbK
Species: Bacillus subtilis 168
Database: DBTBS 4.1

Genes
Genes Synonyms Direction Genome position Function COG ID
rtpLP
+ 277098..277127 rtpA leader peptide
 
yczA rtpA + 277151..277312

 
ycbK
+ 277342..278280 COG0697GER

Operon evidence: Genome analysis; primer extension of the downstream ycbK gene
Reference: Sarsero JP, et al. (2000)
Comments: Northern blotting results in BSORF show various transcripts in the rtpA-ycbK region. Sarsero et al. suggest that rtpA-ycbK may be part of a longer operon, since no clear terminator was found downstream of ycbK. Binding of uncharged tRNA-Trp (TrnD-Trp) to the T-box sequence promotes readthrough at the terminator structure upstream of rtpA. The tRNA anticodon binds to the UGG codon in the sequence GAAUGGGCU in the rtpA leader mRNA. RtpA is the anti-TRAP protein AT, which binds to and inactivates TRAP. Translation of the leader peptide rtpLP, which contains three consecutive Trp codons, regulates AT synthesis. Binding of the mtrB product (TRAP) causes translational attenuation of ycbK.

Promoters

Binding factor Regulation Location Absolute position Binding seq.(cis-element) Experimental evidence
SigA Promoter -40:+5 276758..276802 AGAATTGACTTCGTTTCATGAACCGAGTATTATAAACTCTACAAA Sarsero JP, et al. (2000): PE
TrnD-Trp Positive ND 277027..277048 TAATAAAGGTGGTACCGCGAGA Sarsero JP, et al. (2000): DB SDM, RNA dot blot analysis
MtrB Negative ND 277316..277374 AAGTAAAGGAGAAAAGCTGAGCTGAGATGAGAGCAGAAGAGCAGAGTAAGATTCGTGAG Sarsero JP, et al. (2000): RG DB DP
Yakhnin H, et al. (2006): RG GS FT, toeprint

Terminator

Terminator sequence Absolute position Position from stop codon Free energy [kcal/mol] Downstream of
TTACAATAAGTGTAATTACGTGTGTGTTTTTTGATTTTGTA
     >>>>>>>    <<<<<<<<<
278313..278332
33..52
-2.7
ycbK
TACCGCGAGACCCTCGTCCTTTGCATAGGACGGGGGTTTTTTGTGTTTCTT
          >>>>>>>>>>      <<<<<<<<<<
277049..277074
-78..-53
-19.5
rtpLP
